Organism: Homo sapiens
Source: DisGeNet, disease

Members (3):
1. PLAT, SERPINC1, VWF

Category: Cerebral Thrombosis